PATZ1 (POZ/BTB and AT hook containing zinc finger 1)
Homo sapiens, CollecTRI2

Regulator class: DNA-binding transcription factor
Content: signed links from curated resources and from text mining of abstracts (ExTRI2); counts in brackets are statements of an increase or a decrease

Activated targets (8):
- FGF4 (fibroblast growth factor 4): ExTRI2, GEREDB (2 up, 0 down); PMID 10669750
- TPSAB1 (tryptase alpha/beta 1): GEREDB; PMID 11751862
- BBC3 (BCL2 binding component 3): ExTRI2; PMID 35509848
- CDKN1B (cyclin dependent kinase inhibitor 1B): ExTRI2; PMID 33598459
- TPSB2 (tryptase beta 2): ExTRI2 (3 up, 0 down); PMID 11751862
- PPP4R2 (protein phosphatase 4 regulatory subunit 2): ExTRI2 (4 up, 0 down); PMID 27391343, 31620250
- MYC (MYC proto-oncogene, bHLH transcription factor): ExTRI2, NTNU Curated (2 up, 0 down); PMID 10669750, 20026299
- IL6 (interleukin 6): ExTRI2; PMID 24204913

Repressed targets (21):
- BAX (BCL2 associated X, apoptosis regulator): ExTRI2, NTNU Curated (0 up, 2 down); PMID 24336083, 27494852
- BCL6 (BCL6 transcription repressor): ExTRI2, NTNU Curated (0 up, 4 down); PMID 22493480, 27494852
- CASP8 (caspase 8): ExTRI2; PMID 19081762
- CD274 (CD274 molecule): ExTRI2; PMID 37046851
- CD4 (CD4 molecule): ExTRI2; PMID 26254341, 21948191
- CD8A (CD8 subunit alpha): ExTRI2, GEREDB, NTNU Curated (0 up, 4 down); PMID 20383150, 16491076, 33815354, 21948191
- CD8B (CD8 subunit beta): ExTRI2 (0 up, 3 down); PMID 16491076
- CDKN1A (cyclin dependent kinase inhibitor 1A): ExTRI2; PMID 24336083, 29039562
- CDKN2A (cyclin dependent kinase inhibitor 2A): ExTRI2, HTRI (0 up, 2 down); PMID 19340300, 25515777
- CXCR4 (C-X-C motif chemokine receptor 4): ExTRI2; PMID 28938636
- FABP4 (fatty acid binding protein 4): ExTRI2 (0 up, 2 down); PMID 27297106
- FADS1 (fatty acid desaturase 1): ExTRI2 (1 up, 2 down); PMID 27932482
- KCNH6 (potassium voltage-gated channel subfamily H member 6): ExTRI2; PMID 31065747
- MKI67 (marker of proliferation Ki-67): ExTRI2; PMID 29584698
- MMP11 (matrix metallopeptidase 11): ExTRI2; PMID 29137300
- MMP2 (matrix metallopeptidase 2): ExTRI2; PMID 29137300
- MMP9 (matrix metallopeptidase 9): ExTRI2; PMID 29137300
- PLAU (plasminogen activator, urokinase): ExTRI2 (0 up, 3 down); PMID 29137300
- TNFRSF10B (TNF receptor superfamily member 10b): ExTRI2; PMID 19081762
- TP53 (tumor protein p53): ExTRI2 (1 up, 1 down); PMID 25755280, 24336083
- ZBTB7B (zinc finger and BTB domain containing 7B): ExTRI2 (0 up, 6 down); PMID 26254341, 20383150, 31065747, 21948191

Targets with no sign in the literature, given a negative sign by the database's default rules (7):
- ACSS2 (acyl-CoA synthetase short chain family member 2): ExTRI2; PMID 36580869
- TGFB1 (transforming growth factor beta 1): ExTRI2; PMID 24819318
- GZMB (granzyme B): ExTRI2; PMID 33815354
- MDM2 (MDM2 proto-oncogene): ExTRI2; PMID 24336083
- DCTN6 (dynactin subunit 6): ExTRI2; PMID 33598459
- NANOG (Nanog homeobox): ExTRI2; PMID 24380431
- POU5F1 (POU class 5 homeobox 1): ExTRI2; PMID 24380431
